Organism: Homo sapiens
Source: CollecTRI2
Regulator class: candidate transcription cofactor
Content: signed links from curated resources and from text mining of abstracts (ExTRI2); counts in brackets are statements of an increase or a decrease

Activated targets (32):
- MYC (MYC proto-oncogene, bHLH transcription factor): ExTRI2 (2 up, 0 down); PMID 37233956, 19843847, 34502039
- CHEK1 (checkpoint kinase 1): ExTRI2; PMID 31789405
- IL6 (interleukin 6): ExTRI2; PMID 22645312
- TRIM25 (tripartite motif containing 25): ExTRI2; PMID 35085891
- CENPE (centromere protein E): ExTRI2; PMID 37479754
- SNAI1 (snail family transcriptional repressor 1): ExTRI2; PMID 33757572
- PTCH1 (patched 1): ExTRI2; PMID 31747529
- CXCL8 (C-X-C motif chemokine ligand 8): ExTRI2; PMID 22645312
- NCOA3 (nuclear receptor coactivator 3): ExTRI2; PMID 20124470
- SUZ12 (SUZ12 polycomb repressive complex 2 subunit): ExTRI2; PMID 23038103
- CCND1 (cyclin D1): ExTRI2 (3 up, 1 down); PMID 32021447, 32462022, 32572920
- IGF1R (insulin like growth factor 1 receptor): ExTRI2; PMID 19318566
- CCNC (cyclin C): ExTRI2; PMID 32462022
- PLK4 (polo like kinase 4): ExTRI2; PMID 30816483
- KIF15 (kinesin family member 15): ExTRI2; PMID 31733289
- VEGFA (vascular endothelial growth factor A): ExTRI2 (4 up, 0 down); PMID 29958090, 36479043, 22645312, 20864510
- TGFB1 (transforming growth factor beta 1): ExTRI2; PMID 33757572
- SMO (smoothened, frizzled class receptor): ExTRI2; PMID 24805933, 31747529
- EZH2 (enhancer of zeste 2 polycomb repressive complex 2 subunit): ExTRI2; PMID 23038103, 20864510
- AR (androgen receptor): ExTRI2; PMID 22771493
- EED (embryonic ectoderm development): ExTRI2; PMID 23038103
- PRDM9 (PR/SET domain 9): ExTRI2; PMID 20864510, 22645312
- BCL2 (BCL2 apoptosis regulator): ExTRI2; PMID 22645312
- IRS2 (insulin receptor substrate 2): ExTRI2; PMID 19318566, 20864510
- GLI1 (GLI family zinc finger 1): ExTRI2; PMID 24805933, 31747529
- CTNNB1 (catenin beta 1): ExTRI2; PMID 32835657
- SGK1 (serum/glucocorticoid regulated kinase 1): ExTRI2; PMID 19318566
- CHEK2 (checkpoint kinase 2): ExTRI2; PMID 31789405
- MYBL2 (MYB proto-oncogene like 2): ExTRI2 (2 up, 0 down); PMID 20864510, 26308378, 36151333
- CTNNA1 (catenin alpha 1): ExTRI2; PMID 24552534
- BRCA1 (BRCA1 DNA repair associated): ExTRI2; PMID 31789405
- E2F1 (E2F transcription factor 1): ExTRI2 (2 up, 1 down); PMID 32021447, 32572920

Repressed targets (8):
- APC (APC regulator of Wnt signaling pathway): ExTRI2; PMID 24552534
- CASP3 (caspase 3): ExTRI2 (0 up, 3 down); PMID 32021447, 32572920
- COL11A2 (collagen type XI alpha 2 chain): ExTRI2; PMID 32021447
- ERO1A (endoplasmic reticulum oxidoreductase 1 alpha): ExTRI2; PMID 27239961
- G3BP2 (G3BP stress granule assembly factor 2): ExTRI2; PMID 27239961
- HIRA (histone cell cycle regulator): ExTRI2; PMID 34580178
- MIR520A (microRNA 520a): ExTRI2 (0 up, 2 down); PMID 29958090, 27239961
- RB1 (RB transcriptional corepressor 1): ExTRI2; PMID 32572920

Targets with no sign in the literature, given a positive sign by the database's default rules (5):
- AKT1 (AKT serine/threonine kinase 1): ExTRI2; PMID 20864510
- E2F2 (E2F transcription factor 2): ExTRI2; PMID 27239961
- KIF4A (kinesin family member 4A): ExTRI2; PMID 36046597
- NCOA1 (nuclear receptor coactivator 1): ExTRI2; PMID 31452712
- PRMT1 (protein arginine methyltransferase 1): ExTRI2; PMID 31452712

Regulator: ATAD2 (ATPase family AAA domain containing 2)
